hypothetical protein (PA1259)

Organism: Pseudomonas aeruginosa PAO1
Location: Cytoplasmic
General function: phosphorylation, metabolic process, 4-hydroxyproline catabolic process
Specific function: transferase activity, transferring phosphorus-containing groups